# ZNRF4
Type: protein
Organism: Homo sapiens
Identifier: Q8WWF5
Protein name: E3 ubiquitin-protein ligase ZNRF4

Curated causal relations that act on it:
Ub:E2 (complex: E2 conjugating enzyme, Ubiquitin) up-regulates the activity of ZNRF4 by ubiquitination.
  Evidence (PMID 34199813; Homo sapiens): The ubiquitination process is mediated sequentially by three classes of enzymes consisting of a Ub-activating enzyme E1, a Ub-conjugating enzyme E2, and a Ub ligase E3. Ub is first activated by E1 in an adenosine 5′-triphosphate (ATP)-dependent manner t